Relations of Homo sapiens ARFIP2 in Comparative Toxicogenomics Database, through Pathway Commons
This database curates links between chemicals and genes. Its gene-to-gene pairs are inferred by rule, often only because both genes are linked to the same chemical, so the cited papers may not show a direct effect.

ARFIP2 has its expression controlled by PPARA [PMID 19710929].
ARFIP2 is affected by 17beta-hydroxy-5alpha-androstan-3-one [PMID 29581250]; Arsenic Trioxide [PMID 25258189]; CGP 52608 [PMID 28238834]; N(alpha)-methyl-L-tryptophan [PMID 31054353]; Selenium [PMID 19244175]; acrolein [PMID 32699268]; alpha-pinene [PMID 32699268]; benzo[a]pyrene [PMID 27901495]; caffeine [PMID 35688186]; cyclosporin A [PMID 20106945]; diethylstilbestrol [PMID 36621641]; doxorubicin [PMID 29803840]; hydroquinone O-beta-D-glucopyranoside [PMID 17103032]; kojic acid [PMID 16595896]; nickel sulfate [PMID 18651567]; ozone [PMID 32699268]; paracetamol [PMID 26690555]; pirinixic acid [PMID 19710929]; potassium chromate [PMID 22714537]; rotenone [PMID 33512557]; volatile organic compound [PMID 32699268].
ARFIP2 is in a complex with RORA.